Transport, extracellular in Yarrowia lipolytica
Subsystem of iYali, a genome-scale metabolic model of Yarrowia lipolytica. It holds 7 reactions and 2 genes.

1. decane transport e--c
   decane [extracellular] <-> decane [cytoplasm]
   Genes: YALI0B02544g or YALI0C20265g
   Note: Manual curation from iYali4

2. hexadecane transport e--c
   hexadecane [extracellular] <-> hexadecane [cytoplasm]
   Genes: YALI0B02544g or YALI0C20265g
   Note: Manual curation from iYali4

3. isocitrate transport
   isocitrate [extracellular] <-> isocitrate [cytoplasm]
   Note: Manual curation from iYali4

4. octadecenoate (n-C18:1) transport
   linoleate [extracellular] <-> linoleate [cytoplasm]
   Note: Manual curation from iYali4

5. dodecane transport e--c
   dodecane [extracellular] <-> dodecane [cytoplasm]
   Genes: YALI0B02544g or YALI0C20265g
   Note: Manual curation from iYali4

6. erythritol transport extracellular
   erythritol [cytoplasm] <-> erythritol [extracellular]
   Note: Manual curation from iYali4

7. mannitol transport extracellular
   D-mannitol [cytoplasm] <-> D-mannitol [extracellular]
   Note: Manual curation from iYali4

Genes: YALI0B02544g, YALI0C20265g